MNXR180406: ADP Glucose Pyrophosphorylase

Reaction: 50 diphosphate + 50 ADP + Starch = 50 alpha-D-glucose 1-phosphate + 50 ATP
Not balanced or not checked.
Compounds:
- diphosphate (MNXM11; chebi:33019), HO7P2, charge -3, SMILES [H]OP(=O)([O-])OP(=O)([O-])[O-]
- ADP (MNXM40333; chebi:456216), C10H12N5O10P2, charge -3, SMILES NC1=NC=NC2=C1N=CN2[C@@H]1O[C@H](COP(=O)([O-])OP(=O)([O-])[O-])[C@@H](O)[C@H]1O
- Starch (MNXM725905; seedM:cpd11657)
- alpha-D-glucose 1-phosphate (MNXM1364214; chebi:58601), C6H11O9P, charge -2, SMILES O=P([O-])([O-])O[C@H]1O[C@H](CO)[C@@H](O)[C@H](O)[C@H]1O
- ATP (MNXM3; chebi:30616), C10H12N5O13P3, charge -4, SMILES NC1=NC=NC2=C1N=CN2[C@@H]1O[C@H](COP(=O)([O-])OP(=O)([O-])OP(=O)([O-])[O-])[C@@H](O)[C@H]1O
EC numbers: 2.7.7.27 (glucose-1-phosphate adenylyltransferase)

The same reaction in each source database:
- ModelSEED rxn33894 (ADP Glucose Pyrophosphorylase; JM_Cre_172): 50 ATP + 50 Glucose-1-phosphate = 50 ADP + 50 PPi + Starch
